NRBF2P3 (Homo sapiens): relations recorded in Comparative Toxicogenomics Database

NRBF2P3 is affected by S-(1,2-dichlorovinyl)-L-cysteine [PMID 35811015]; lipopolysaccharide [PMID 35811015].